Dravet syndrome: Scn1a-A1783V point mutation model
Mus musculus pathway, WikiPathways WP5298
Classified as: Dravet syndrome; GABAergic interneuron; neuron; disease pathway

Dravet syndrome is a rare form of epilepsy. Between 70% and 80% of patients carry sodium channel α1 subunit gene (SCN1A) loss of function mutations. Truncating mutations (early stop codon) account for about 40% and have a significant correlation with an earlier age of seizures onset. The mutations lead to haploinsufficiency of the voltage-gated sodium channel α subunit NaV1.1 in the of GABAergic inhibitory interneurons in the brain. 
Mutations in other genes like KCNA1, CHD2, PCDH19 and STXBP1 can also lead to Dravet syndrome.

How the pathway is wired:
- Ca²⁺ leads to Cacnb1 [sarcoplasmic reticulum]
- Ca²⁺ leads to Cacna1b [sarcoplasmic reticulum]
- Ca²⁺ leads to Cacna2d3 [sarcoplasmic reticulum]
- Ca²⁺ leads to Cacna1e [sarcoplasmic reticulum]
- Ca²⁺ leads to Grin2a [sarcoplasmic reticulum]
- Cacna2d3 [sarcoplasmic reticulum] leads to Ca²⁺
- Ca²⁺ binds Camk2a
- Camk2a leads to Glur2 (Gria2) [sarcoplasmic reticulum]
- Cacna1e [sarcoplasmic reticulum] leads to Ca²⁺
- Grin2a [sarcoplasmic reticulum] leads to Ca²⁺
- Grin2a [sarcoplasmic reticulum] leads to Na⁺
- Na⁺ [sarcoplasmic reticulum] leads to Na⁺ (catalysed by Scn1a [sarcoplasmic reticulum])
- Na⁺ stimulates Kcn2a (Kcna2)
- [Dopamine signalling] -- Pp1r1b (Ppp1r1b)
- [Dopamine signalling] -- Epb41l1
- (Scn2b, Scn3b, Scn1b, Scn4b) binds Scn1a [sarcoplasmic reticulum] (PMID 28965169)
- Scn1a [sarcoplasmic reticulum] is converted to Scn1a [sarcoplasmic reticulum] (catalysed by Akt1)
- Scn1b [sarcoplasmic reticulum] inhibits Scn3a (In absence of SCN1B, expression of SCN3A is found in interneurons in the hippocampus and dentate gyrus in mice while not present in wild type; PMID 15102918)
- Scn1b [sarcoplasmic reticulum] stimulates Scn1a [sarcoplasmic reticulum] (PMID 28965169, 15102918)
- Cacna1a [sarcoplasmic reticulum] leads to Ca²⁺
- Cacnb4 [sarcoplasmic reticulum] leads to Ca²⁺
- Scn4b [sarcoplasmic reticulum] stimulates Scn1a [sarcoplasmic reticulum] (PMID 28965169)
- [MAPK pathway] -- Rasgrf1
- Rasgrf1 -- Grin1 [sarcoplasmic reticulum]
- K⁺ leads to K⁺ (catalysed by Kcn2a (Kcna2))
- K⁺ leads to K⁺ (catalysed by Kcnj10, GIRK1 (Kcnj3))
- Grin2b [sarcoplasmic reticulum] leads to Camk2a
- Na⁺ leads to Grin2a [sarcoplasmic reticulum]
- Na⁺ leads to Glur1 (Gria1) [sarcoplasmic reticulum]
- Glur3 (Gria3) [sarcoplasmic reticulum] leads to Na⁺
- Stxbp1 is converted to Stxbp1 (catalysed by Protein kinase C beta type (Prkcb); PMID 17442248)
- Glutamate stimulates Glur4 (Gria4) [sarcoplasmic reticulum] (this step stimulates Mglur3 (Grm3); this step stimulates Grin2b [sarcoplasmic reticulum])
- Pik3ca stimulates Mlst8:Mtor:Prr5:Rictor:Prr5l:Mapkap1 complex (PMID 30425336)
- Mlst8:Mtor:Prr5:Rictor:Prr5l:Mapkap1 complex stimulates Akt1 (PMID 30425336)
- Stxbp3 binds Stx8
- Fgf13 binds Scn1a [sarcoplasmic reticulum] (PMID 21566136)
- [Pyrimidine metabolism] -- Ctps2
- Ca²⁺ binds Calm1 (PMID 21726526)
- Pcdh19 needs Ca²⁺
- Calm1 binds Camk2a (PMID 21726526)
- Camk2a inhibits Scn1a [sarcoplasmic reticulum] (PMID 21726526)
- Tnf stimulates Scn1a [sarcoplasmic reticulum] (PMID 26112872)
- Tnf stimulates Nfkb1 (PMID 26112872, 15077147)
- Tnf stimulates Mapk11 (PMID 26112872)
- Nfkb1 stimulates Scn1a [sarcoplasmic reticulum] (PMID 26112872)
- Mapk11 stimulates Scn1a [sarcoplasmic reticulum] (PMID 26112872)
- Chd2 [nucleus] leads to Scn1a [nucleus]
- Scn1a [nucleus] -> Scn1a [sarcoplasmic reticulum] (transcription/translation) (stimulated by Tnf; PMID 31904125, 26112872)
- D-glucose leads to D-glucose (catalysed by Glut3 (Slc2a3))
- D-glucose leads to D-glucose (catalysed by Glut1 (Slc2a1))
- D-glucose leads to [Glycolysis and gluconeogenesis]
- [Glycolysis and gluconeogenesis] leads to L(+)-lactate
- L(+)-lactate -- L(+)-lactate (catalysed by MCT1 (Slc16a1))
- L(+)-lactate -- L(+)-lactate + Translocation (catalysed by Mct2 (Slc16a7))
- L(+)-lactate -- L(+)-lactate (catalysed by Mct2 (Slc16a7))
- L(+)-lactate is converted to Pyruvate (catalysed by Lactate dehydrogenase B (Ldhb):Lactate dehdrogenase A (Ldha) complex)
- Pyruvate leads to [TCA cycle] [mitochondria]
- [Glutamine synthesis] is converted to L-glutamine
- L-glutamine leads to Glutamate [vesicle] (catalysed by Glutaminase (Gls), Snat3 (Slc38a3), Slc17a7 [vesicle], Ctps2)
- L-glutamine leads to Glutamate (catalysed by Glutaminase (Gls), Snat3 (Slc38a3))
- Glutamate [vesicle] -- Glutamate
- Glutamate leads to L-glutamine (catalysed by Glutamine synthetase (Glul), Eaat1 (Slc1a3))
- Glutamate leads to GABA [vesicle] (catalysed by Gad65 (Gad2))
- GABA [vesicle] binds Gabbr1:Gabbr2 complex (this step binds Gabra1 [sarcoplasmic reticulum])
- GABA [vesicle] leads to GABA [vesicle] (catalysed by GABA transporter 1 (Slc6a1))
- Gabbr1:Gabbr2 complex stimulates GIRK3 (Kcnj9)
- [Dopamine signalling] -- Maoa
- Cl⁻ leads to Gabra2 [sarcoplasmic reticulum]
- Gabra2 [sarcoplasmic reticulum] leads to Cl⁻
- Cl⁻ leads to Cl⁻ (inhibited by KCC2 (Slc12a5))

Also drawn, without a connecting line: VEGFR2 (Kdr); Cacnb3 [sarcoplasmic reticulum]; Epb41l3; Cacng8 [sarcoplasmic reticulum]; Gad67 (Gad1); Stx16 [vesicle]; Gabra3 [sarcoplasmic reticulum]; Gabra4 [sarcoplasmic reticulum]; Gabrb1 [sarcoplasmic reticulum]; Gabrb3 [sarcoplasmic reticulum]; Eaat2 (Slc1a2); Gfap; Maob

Members (80): Slc16a1, Ppp1r1b, Epb41l3, Slc1a2, Cacnb4, Epb41l1, Cacnb3, Ldhb, Slc1a3, Gfap, Ldha, Cacna1e, Ctps2, Maoa, Cacng8, Cacnb1, Kdr, Cacna1a, Rasgrf1, Grin1, Cacna1b, Maob, Cacna2d3, Tnf, Gria2, Stxbp3, Grin2b, Gria4, Gls, Scn2b, Pik3ca, Pcdh19, Mlst8, Gabbr1, Gad1, Nfkb1, Gabrb1, Scn1a, Gabra3, Gabbr2, Grin2a, Gria3, Gabrb3, Scn3b, Stx8, Glul, Stxbp1, Scn1b, Mtor, Scn4b, Prr5, Scn3a, Gria1, Rictor, Kcna2, Prkcb, Camk2a, Prr5l, Chd2, Mapkap1, Mapk11, Fgf13, Akt1, Gad2, Grm3, Calm1, Stx16, Gabra1, Slc12a5, Kcnj9, Kcnj3, Kcnj10, Slc2a1, Slc16a7, Slc38a3, Slc2a3, Slc6a1, Gabra2, Gabra4, Slc17a7

Compounds: Glutamate (CHEBI:16015), D-glucose (CHEBI:17634), Pyruvate (CHEBI:32816), Na⁺ (ChEBI 29101), K⁺ (CHEBI:29103), Ca²⁺ (CHEBI:29108), GABA (CHEBI:16865), L-glutamine (CHEBI:58359), Cl⁻ (CHEBI:17996), L(+)-lactate (CHEBI:16651), Na⁺ (CHEBI:29101)

Linked pathways: Glycolysis and gluconeogenesis; Pyrimidine metabolism; TCA cycle; Dopamine signalling; MAPK pathway; Glutamine synthesis
Diagram labels: L-type calcium channel subunits; N-type calcium channel subunits; Voltage-gated calcium channel subunits; R-type calcium channel subunits; Nav1.1 Sodium channel; ATP-sensitive inward- rectifying potassium channel; mTORC2; NMDA receptor subunits; α subunit binds only two different β subunits, either a β1 or β3 and a β2 or β4.; G-protein coupled inward- rectifying potassium channels; repolarization after action potential; depolarization action potential; GABA-B receptor heterodimer complex; AMPA receptor subunits; Na-K-Cl co-transporter; Potassium-chloride co-transporters, EGABA more depolarised; cell-cell adhesion and recognition; GABA-A receptor subunits; Impaired GABA release leads to impaired inhibition of pyramidal cells; influences gene expression by chromatin modelling; Glutamatergic excitatory neuron; Nucleus; GABAergic inhibitory interneuron; Glial cell
References:
- Mei D et al. (2019) Dravet syndrome as part of the clinical and genetic spectrum of sodium channel epilepsies and encephalopathies. Epilepsia. PMID 31904125
- Wierda KD et al. (2007) Interdependence of PKC-dependent and PKC-independent pathways for presynaptic plasticity. Neuron. PMID 17442248
- Wada T et al. (2004) Mitogen-activated protein kinases in apoptosis regulation. Oncogene. PMID 15077147
- Mossmann D et al. (2018) mTOR signalling and cellular metabolism are mutual determinants in cancer. Nat Rev Cancer. PMID 30425336
- Bouza AA et al. (2018) Voltage-Gated Sodium Channel β Subunits and Their Related Diseases. Handb Exp Pharmacol. PMID 28965169
- Chen C et al. (2004) Mice lacking sodium channel beta1 subunits display defects in neuronal excitability, sodium channel expression, and nodal architecture. J Neurosci. PMID 15102918
- . PMID 34375627
- Gaudioso C et al. (2011) Calmodulin and calcium differentially regulate the neuronal Nav1.1 voltage-dependent sodium channel. Biochem Biophys Res Commun. PMID 21726526
- Chen W et al. (2015) Tumor necrosis factor-α enhances voltage-gated Na⁺ currents in primary culture of mouse cortical neurons. J Neuroinflammation. PMID 26112872
- Wang C et al. (2011) Identification of novel interaction sites that determine specificity between fibroblast growth factor homologous factors and voltage-gated sodium channels. J Biol Chem. PMID 21566136